# H2BC21
Type: protein
Organism: Homo sapiens
Identifier: Q16778
Protein name: Histone H2B type 2-E

Curated causal relations that act on it:
SLBP (Histone RNA hairpin-binding protein) increases the expression of H2BC21 by translation regulation.
  Evidence (PMID 19155325; Homo sapiens, U2-OS cell): Synthesis of mature histone mRNA requires only a single processing reaction: an endonucleolytic cleavage between a conserved stem-loop and a purine-rich downstream element to form the 3' end. The stem-loop binding protein (SLBP) is required for processing, and following processing, histone mRNA is transported to the cytoplasm, where SLBP participates in translation of the histone mRNA We used radiolabeled probes generated by PCR targeting the open reading frame (ORF) to detect histones H2A, H2B, H3, H4, and H1 and used 7SK snRNA as a loading control (Fig. 2A). The abundance of histone H2A, H2B, H3, and H4 mRNAs is reduced to 37% to 70% of control levels in the SLBP knockdown cells when compared to the C2 control.

MSL1 (Male-specific lethal 1 homolog) down-regulates the activity of H2BC21 by monoubiquitination at Lys35 (KKRKRSRkESYSIYV).
  Evidence (PMID 21726816; Homo sapiens): MSL1/2 ubiquitylates histone H2B on K 34. Importantly, only mono-ubiquitylation of H2B by MSL1/2 was detected in cells (data not shown), suggesting that MSL1/2, like RNF20/RNF40, was mainly a mono-ubiquitylase under physiological conditions.the MOF-MSL complex functions to promote both H4 K16ac and H2B K34ub. H2B K34ub, in turn, promotes H2B K120ub, H3 K4me3 and K79me2 to facilitate transcription elongation.

MSL2 (E3 ubiquitin-protein ligase MSL2) down-regulates the activity of H2BC21 by monoubiquitination at Lys35 (KKRKRSRkESYSIYV).
  Evidence (PMID 21726816; Homo sapiens): MSL1/2 ubiquitylates histone H2B on K 34. Importantly, only mono-ubiquitylation of H2B by MSL1/2 was detected in cells (data not shown), suggesting that MSL1/2, like RNF20/RNF40, was mainly a mono-ubiquitylase under physiological conditions.the MOF-MSL complex functions to promote both H4 K16ac and H2B K34ub. H2B K34ub, in turn, promotes H2B K120ub, H3 K4me3 and K79me2 to facilitate transcription elongation.

IRX1 (Iroquois-class homeodomain protein IRX-1) represses the expression of H2BC21 by transcriptional regulation (indirect).
  Evidence (PMID 20440264; Homo sapiens): We identified a number of target genes by global microarray analysis after IRX1 transfection combined with real-time PCR and chromatin immunoprecipitation assay.  Downregulation of BDKRB2, PHYHIPL, HIST2H2BE, FGF7, PTGER1, NPTX1, EGR1, COL9A3, CUGBP2, DKK3 and BPI was confirmed.